Illustration demonstrating NK cell-induced anticancer activity through direct cytotoxicity, ADCC, tumor recognition, activation of immune cells, and differentiation of tumors
Natural Killer (NK) Cell-Based Therapies Have the Potential to Treat Ovarian Cancer Effectively by Targeting Diverse Tumor Populations and Reducing the Risk of Recurrence. Kawaljit Kaur, et al. Cancers (Basel). 2025 Dec;17(23). PMC12691469, F2

Illustration demonstrating NK cell-induced anticancer activity through direct cytotoxicity, ADCC, tumor recognition, activation of immune cells, and differentiation of tumors. NK cells take down tumor cells through the perforin/granzyme pathway, releasing perforin to punch holes in the tumor cell membrane and granzyme B to trigger caspase-driven apoptosis. They also carry out antibody-dependent cellular cytotoxicity (ADCC) when their receptors bind to the Fc portion of IgG antibodies attached to antigens on tumor cells, prompting granule release and cell lysis. Activating receptors on NK cells drives the cytotoxic response against tumors expressing ligands for those receptors. Cytokines from NK cells can affect tumor differentiation, reduce tumor growth, and make the tumors more sensitive to standard cancer treatments. Abbreviations: TRAIL: tumor necrosis factor (TNF)-related apoptosis-inducing ligand; CD: cluster of differentiation; MHC-1: major histocompatibility class I; IFN-γ: interferon-gamma. Created in BioRender. Kaur, K. (2025) https://BioRender.com/xfq9xu3 (accessed on 17 October 2025)

Text mining of the figure suggests these Homo sapiens genes: FAS, IFNG, TNF
